Organism: Homo sapiens
Source: CSPA celltype, cell type

Members (197):
- ABCC5, ACVR2A, ADAM10, ADAM15, ADAM17, ADAM22, ADGRE5, ALCAM, ANO6, ATG9A, ATP1B3, ATP6AP1, ATRN, BIRC6, BSG, BST2, BTLA, BTN2A1, C1orf159, CD151, CD180, CD19, CD200R1, CD22, CD27, CD274, CD37, CD38, CD40, CD44, CD46, CD47, CD48, CD53, CD55, CD58, CD59, CD63, CD69, CD70, CD72, CD74, CD79A, CD79B, CD80, CD82, CD84, CEMIP2, CHL1, CLDND1
- CLEC17A, CLEC2B, CLEC2D, CLU, CNNM3, CNNM4, CR1, CSF2RB, CYBB, CYSLTR1, DAG1, DCBLD1, DPP4, EFNA4, EFNB1, ELFN2, EMB, ENPP1, ENTREP3, ESAM, FAM234A, FAS, FGFR1, GALNT5, GAPDH, GLG1, GPR155, HEG1, HLA-A, HLA-DPA1, HLA-DPB1, HLA-DQA1, HLA-DQB1, HLA-DRA, HLA-DRB1, HLA-E, HLA-F, HSPA8, HSPD1, HYOU1, ICAM1, ICAM2, ICAM3, ICOSLG, IFNAR1, IFNAR2, IFNGR1, IGF1R, IGF2R, IGSF8
- IL10RB, IL17RA, IL1RAP, IL2RG, IL7R, ITGA4, ITGAL, ITGAV, ITGB1, ITGB2, JAM2, LAMP1, LGALS3BP, LILRB1, LMAN2, LMBRD1, LNPEP, LRRC8A, LY75, LY9, M6PR, MFNG, MILR1, MPZL1, MR1, MS4A1, MSLN, MYORG, NCSTN, NEO1, NPTN, P2RY8, PACC1, PCDH1, PCDH9, PDE4B, PHB2, PKM, PLD4, PLP2, PLXNC1, PRNP, PTPRC, RNF149, RPLP2, RTN4, RYK, S1PR4, SCARB1, SELL
- SEMA4A, SEMA4B, SEMA4D, SLAMF1, SLAMF6, SLC11A2, SLC12A2, SLC12A6, SLC19A1, SLC1A4, SLC1A5, SLC26A2, SLC29A1, SLC2A1, SLC38A1, SLC39A10, SLC39A14, SLC39A6, SLC3A2, SLC43A3, SLC44A2, SLC4A7, SLC7A1, SLC7A2, SLC9A1, SLC9A7, SLCO4A1, SNRPD2, SORL1, SPPL2A, SPPL2B, SYPL1, TFRC, TGFBR2, THY1, TM9SF3, TMEM106B, TMEM30A, TMEM87A, TNFRSF17, TPI1, TRHR, TSPAN13, TSPAN3, VNN2, WDR13, ZDHHC5

Category: SU4